Automatic matches of the figure's words to Homo sapiens gene names (unchecked): ACSL4, FER, TF, LPCAT3, NCOA4, STEAP3

Caption: The molecular mechanisms of ferroptosis. Fe3+ is the predominant form of iron in circulation, which often combines with Trf and can be imported into cells via Trf1 located on cellular membrane. In addition, a part of iron can be imported into cells by SLC39A14 in the form of Fe2+. The Fe3+ within cells is firstly reduced to Fe2+ in the lysosome catalyzed by STEAP3, and then, ZIP 8/14 or DMT1 leads to the release of Fe2+ from the lysosome into LIP. Moreover, the Fe3+ in cells can also be stored in ferritin. NCOA4 can recognize ferritin and mediate ferritinophagy, reducing stored Fe3+ to Fe2+ and ultimately releasing Fe2+ into LIP. Furthermore, ferroportin is mainly in charge of the export of Fe2+ from cells. If the iron metabolism is disrupted, excessive Fe2+ will trigger lipid peroxidation and ferroptosis. PUFAs, as the most predominant substrates of lipid peroxidation, are firstly converted to PUFA-PLs by ACSL4 and LPCAT3. In the enzymatic pathway, LOXs oxidize PUFA-PLs to PUFA-PLOOH. In the non-enzymatic pathway, the excessive Fe2+ firstly reacts with ROS to generate OH∙ via Fenton reaction, which then abstracts hydrogen from PUFA-PL and forms PUFA-PL∙. Subsequently, O2 oxidizes PUFA-PL∙ to PUFA-PLOO∙, which abstracts hydrogen from the adjacent PUFA-PL and facilitates the propagation of lipid peroxidation. Ultimately, the overwhelming lipid peroxidation results in cellular membrane destruction and ferroptosis. ACSL4, acyl-CoA synthetase long-chain family member 4; NCOA4, nuclear receptor coactivator 4; LIP, labile iron pool; DMT1, divalent metal-iron transporter 1; LOXs, lipoxygenases; STEAP3, six transmembrane epithelial antigens of prostate 3; Trf, transferrin; Trf1, transferrin receptor 1; SLC39A14, solute carrier family 39 member 14; ZIP 8/14, zinc-iron regulatory protein family 8/14; PUFAs, polyunsaturated fatty acids; ROS, reactive oxygen species; LPCAT3, lysophosphatidylcholine acyltransferase 3. The symbol * means free radical.
Paper: Ferroptosis in non-alcoholic liver disease: Molecular mechanisms and therapeutic implications. Zilu Cheng, et al. Front Nutr. 2023;10:1090338. PMC10040549, F1
Pathway figure: Ferroptosis in non-alcoholic liver disease: Molecular mechanisms and therapeutic implications
